TGFB family signaling pathway
TGFβ family signaling in human stem cell self-renewal and differentiation. Sijia Liu, et al. Cell Regen. 2024 Dec;13(NA). PMC11602941, F2

TGFβ family signaling pathway. TGFβ superfamily including TGFβ, Activin, Nodal, and BMP ligands, transmits signals through intrinsic type I and type II serine/threonine kinase receptors on the stem cell surface. Upon ligand stimulation, the type I receptor phosphorylates SMAD proteins (SMAD2 and SMAD3 for TGFβ/Activin/Nodal signaling; SMAD1, SMAD5, and SMAD8 for BMP signaling) and accumulate in the nucleus form complexes with a co-SMAD (SMAD4). Meanwhile, the signaling cascade induces inhibitory SMADs (SMAD6/SMAD7) to provide negative feedback on these pathways

Possible Homo sapiens genes, matched automatically to the figure's text: NODAL, SMAD7, SMAD2, SMAD3, SMAD4, SMAD1, SMAD5, SMAD6
